Protoheme biosynthesis in Mycobacterium sp. (strain KMS)

Class: Porphyrin-containing compound metabolism

Member: Coproporphyrin III ferrochelatase, gene cpfC (Mkms_2503), UniProt A1UFU2, EC 4.99.1.9
  coproporphyrin III + Fe(2+) => Fe-coproporphyrin III + 2 H(+) [RHEA:49572]
  Location: Cytoplasm
  Function: Involved in coproporphyrin-dependent heme b biosynthesis. Catalyzes the insertion of ferrous iron into coproporphyrin III to form Fe-coproporphyrin III.
  Evidence for the pathway: by sequence model
